Pathway figure: Research Progress on the Positive and Negative Regulatory Effects of Rhein on the Kidney: A Review of Its Molecular Targets
Paper: Research Progress on the Positive and Negative Regulatory Effects of Rhein on the Kidney: A Review of Its Molecular Targets. Yanna Zhu, et al. Molecules. 2022 Oct;27(19):6572. PMC9573519, F1
Text mining of the figure suggests these Homo sapiens genes: IL1B, ICAM1, TLR9, MTOR, ILK, EN1, MMP9

Caption: Signal pathway of the nephropropective effects of rhein.
